4beta-formyl-4alpha-methyl-5alpha-cholesta-8-en-3beta-ol (cpd45798) in ModelSEED biochemistry

formula C29H48O2, charge 0, mass 428.697; SMILES CC(C)CCC[C@@H](C)[C@H]1CC[C@H]2C3=C(CC[C@]12C)[C@@]1(C)CC[C@H](O)[C@](C)(C=O)[C@@H]1CC3; InChIKey WWTBBRMTEFBUND-FSDUGWFMSA-N

MetaCyc CPD-21735

Formed in:
- NADH + O2 + H+ + 4beta-hydroxymethyl-4alpha-methyl-5alpha-cholesta-8-en-3beta-ol => 2 H2O + NAD + 4beta-formyl-4alpha-methyl-5alpha-cholesta-8-en-3beta-ol (rxn57160)
Consumed in:
- NADH + O2 + 4beta-formyl-4alpha-methyl-5alpha-cholesta-8-en-3beta-ol => H2O + NAD + 4beta-carboxy-4alpha-methyl-5alpha-cholesta-8-en-3beta-ol (rxn59040)